Pathway: tetrahydrofolate interconversion
Organism: Treponema pallidum subsp. pallidum (strain SS14)

Class: One-carbon metabolism

Member: Bifunctional protein FolD, gene folD (TPASS_0732), UniProt B2S3X1, EC 1.5.1.5, 3.5.4.9
  (6R)-5,10-methylene-5,6,7,8-tetrahydrofolate + NADP(+) = (6R)-5,10-methenyltetrahydrofolate + NADPH [RHEA:22812]
  (6R)-5,10-methenyltetrahydrofolate + H2O = (6R)-10-formyltetrahydrofolate + H(+) [RHEA:23700]
  Evidence for the pathway: by sequence model
